(3S,5S)-Carbapenam-3-carboxylate (cpd17501) in ModelSEED biochemistry

formula C7H8NO3, charge -1; SMILES O=C([O-])[C@@H]1CC[C@H]2CC(=O)N21; InChIKey RJPDELAUUYAFTQ-WHFBIAKZSA-M

Synonyms: (2S,5S)-7-oxo-1-azabicyclo[3.2.0]heptane-2-carboxylate; (3S,5S)-carbapenam-3-carboxylic acid; (3S,5S)-Carbapenam-3-carboxylic acid; (3S,5S)-carbapenam; (3S,5S)-carbapenam-3-caboxylate

KEGG C17367; MetaCyc CPD-9371; ChEBI 73939

Formed in:
- ATP + (2S,5S)-trans-Carboxymethylproline => PPi + AMP + H+ + (3S,5S)-Carbapenam-3-carboxylate (rxn25259, EC 6.3.3.6)
Consumed in:
- O2 + 2-Oxoglutarate + (3S,5S)-Carbapenam-3-carboxylate => H2O + CO2 + Succinate + 1-Carbapen-2-em-3-carboxylic acid (rxn25260, EC 1.14.20.3)
- (3S,5S)-Carbapenam-3-carboxylate <=> (3S,5R)-carbapenam (rxn25261)